Microtubules
Organism: Homo sapiens
Source: HPA subcellular, main location

Members (110):
1. AAMP, ACTR1A, ACTR1B, ASRGL1, ATG4A, BBLN, BRINP1, CCDC57, CDC42, CENPE, CFAP52, CFAP54, CISH, CKAP2L, CNFN, CREG1, CRYBB3, DCTN1, DCXR, DENND5B, DEPDC4, DET1, DPY19L3, DTNBP1, ENTPD1, ERI1, ERP29, EURL, F11R, FBXL20, FBXO30, FSIP2, GAN, GIT2, HAS3, HMMR, HS3ST3A1, IDO1, IFT20, IFT52, KCNE4, LARP6, LDLRAP1, LRRC34, LRRC51, MATK, MEGF6, MYL10, MYL2, NAP1L1
2. NAV1, NEK3, NEK8, NUDCD2, NUDT14, OFD1, OTUD7B, PDCL2, PGAP2, PLCD1, PRMT9, PSMD12, RASEF, RHBDD3, RHOU, RNF141, RNF215, SEPTIN12, SH2D3A, SH3GL2, SLC26A1, SLN, SPTLC3, SYNJ2, TBCA, TCTN3, TIMM17B, TIPARP, TMEM116, TMEM200C, TMT1B, TNKS2, TOMT, TRMT112, TSPAN12, TSPAN33, TTLL6, TUBA1A, TUBA1B, TUBA1C, TUBA3C, TUBA3D, TUBA3E, TUBA4A, TUBA8, TUBB1, TUBB2A, TUBB2B, TUBB3, TUBB4A
3. TUBB4B, TUBB6, TUBB8, TUBB8B, VPS45, WBP1L, WWC2, ZNF347, ZNF654, ZNF835